Automatic matches of the figure's words to Homo sapiens gene names (unchecked): MFN1, MFN2, TFAM, FIS1
Automatic matches of the figure's words to Mus musculus gene names (unchecked): Mfn1, Mfn2, Tfam, Nfe2l1, Fis1

Caption: Potential molecular mechanisms of SGLT2 inhibitors on iron homeostasis, mitochondrial function, and cardiac microvasculature in diabetic cardiomyopathy. SGLT2Is can reduce cardiomyocyte sodium (Na+) and calcium (Ca2+) by inhibition of NHE activity in cardiomyocytes. In addition, SGLT2Is also regulate Ca2+ through enhancing SERCA2α function and CaMKII activation. SGLT2Is can enhance mitochondrial function by improvement of mitochondrial fusion–fission proteins, such as Mfn1:Mfn2 ratio and Fis1, as well as Drp1, which is dependent of AMPK activation. Activation of the PGC1α–NRF1–Tfam signaling pathway by SGLT2Is play a crucial role in regulation of mitochondrial biogenesis in the diabetic heart. Microcirculation can be improved by SGLT2Is by eNOS phosphorylation and NO-dependent improvement of endothelial function. All these changes have beneficial effects on attenuation of cardiac stiffness and diastolic dysfunction
Paper: SGLT2 Inhibitors: A Novel Player in the Treatment and Prevention of Diabetic Cardiomyopathy. Na Li, et al. Drug Des Devel Ther. 2020;14:4775-4788. PMC7654518, F3
Pathway figure: Molecular mechanisms of SGLT2 inhibitors on iron homeostasis, mitochondrial function, and cardiac microvasculature in diabetic cardiomyopathy
